Organism: Coprothermobacter proteolyticus (strain ATCC 35245 / DSM 5265 / OCM 4 / BT)

Member: Acyl carrier protein, gene acpP (COPRO5265_0502), UniProt B5Y7W4
  Location: Cytoplasm
  Function: Carrier of the growing fatty acid chain in fatty acid biosynthesis.
  Evidence for the pathway: by sequence model

Pathway: fatty acid biosynthesis (lipid metabolism) in Coprothermobacter proteolyticus (strain ATCC 35245 / DSM 5265 / OCM 4 / BT).
